NAD de novo biosynthesis I

Organism: Escherichia coli K-12 MG1655
Source: EcoCyc 27.1

Identifier: PYRIDNUCSYN-PWY
Synonyms: nicotinamide adenine dinucleotide biosynthesis
Pathway class: NAD Biosynthesis
Part of: aspartate superpathway
Evidence: experimental

Summary:
General Background

Nicotinamide adenine dinucleotide (NAD) and its phosphorylated derivative, nicotinamide adenine dinucleotide phosphate (NADP), are two of the most important coenzymes in redox reactions in the cell. Generally, NAD is involved in catabolic reactions, while NADP is involved in anabolic reactions. Because of the positive charge on the nitrogen atom in the nicotinamide ring, the oxidized forms of these compounds are often depicted as NAD+ and NADP+, respectively.

Most oxidation reactions in cells are accomplished by the removal of hydrogen atoms. In reactions where NAD or NADP participate, two hydrogen atoms are typically removed from the substrate. During the reduction of NAD+ (or NADP+), the molecule acquires two electrons and one proton, while the second proton is released into the medium. Thus a typical reaction involving NAD is in the form:

NAD+ + 2H -> NADH + H+

NAD is synthesized via two major pathway families in both prokaryotic and eukaryotic systems; the de novo pathway, and the salvage pathway.

About This Pathway

As a general rule, most prokaryotes utilize the aspartate de novo pathway, in which the nicotinate moiety of NAD is synthesized from aspartate [PMID 11153263], while in eukaryotes, the de novo pathway starts with tryptophan [PMID 12062417] (NAD de novo biosynthesis II (from tryptophan)).

The first attempt to elucidate a prokaryotic pathway to NAD was reported by Ortega and Brown in 1960 [PMID 13731310]. They implicated (incorrectly) glycerol and a dicarboxylic acid as precursors in the synthesis of the pyridine ring of NAD in E. coli. Subsequent work by Chandler et al. [PMID 4321550] established that L-aspartate is the dicarboxylic acid precursor. Suzuki et al., in 1973, established that the three-carbon precursor is dihydroxyacetone phosphate (DHAP) and not glycerol [PMID 4351074]. In addition, Andreoli et al. demonstrated that quinolinate was a key intermediate in this pathway [PMID 14013029]. Eventually it became clear that quinolinate is indeed a precursor, not only in this pathway, but in all known NAD biosynthetic pathways.

Reviews: [PMID 11153263, 12504674, 26443758]

Steps:
1. oxygen + L-aspartate => H+ + hydrogen peroxide + 2-iminosuccinate (EC 1.4.3.16; L-ASPARTATE-OXID-RXN)
   enzyme: L-aspartate oxidase, encoded by nadB (b2574); cofactors: FAD; inhibited by cibacron blue 3GA (noncompetitive), meso-tartrate (competitive), 2-iminosuccinate, NAD+ (competitive); Km L-aspartate 630 µM, oxygen 250 µM; evidence: experimental, PMID 2187483, 7033218, 238844, 361684, 2841129, 8706749, 8706750, 9405056, 20149100, 20600565, 28700220. Note: The midpoint potential of the FAD/FADH2 couple is -216 mV [PMID 9405056].
2. 2-iminosuccinate + glycerone phosphate => quinolinate + 2 H2O + phosphate (EC 2.5.1.72; QUINOLINATE-SYNTHA-RXN)
   enzyme: quinolinate synthase, encoded by nadA (b0750); cofactors: [4Fe-4S] iron-sulfur cluster; inhibited by oxygen; Km glycerone phosphate 200 µM; evidence: experimental, PMID 15967443, 238844, 7049247, 4351074, 1846509, 10648170, 18651751
3. 5-phospho-α-D-ribose 1-diphosphate + quinolinate + 2 H+ => β-nicotinate D-ribonucleotide + diphosphate + CO2 (EC 2.4.2.19; QUINOPRIBOTRANS-RXN)
   enzyme: quinolinate phosphoribosyltransferase (decarboxylating), encoded by nadC (b0109); cofactors: Mg2+; inhibited by β-nicotinate D-ribonucleotide (competitive), phthalate (competitive), fructose 1,6-bisphosphate (competitive), diphosphate (noncompetitive); Km 5-phospho-α-D-ribose 1-diphosphate 15.6 µM, quinolinate 6.4 µM; evidence: experimental, PMID 2139629, 2139630, 8561507, 13717628
4. H+ + ATP + β-nicotinate D-ribonucleotide => diphosphate + nicotinate adenine dinucleotide (EC 2.7.7.18; NICONUCADENYLYLTRAN-RXN)
   enzyme: nicotinate-nucleotide adenylyltransferase, encoded by nadD (b0639); cofactors: Mg2+; activated by K+; Km β-nicotinamide D-ribonucleotide 9400 µM, β-nicotinate D-ribonucleotide 110 µM, ATP 117 µM, β-nicotinate D-ribonucleotide 80 µM, β-nicotinate D-ribonucleotide 30 µM, diphosphate 1100 µM, nicotinate adenine dinucleotide 4.5 µM, ATP 500 µM; kcat β-nicotinamide D-ribonucleotide 0.76 /s, β-nicotinate D-ribonucleotide 4.9 /s; evidence: experimental, PMID 10894752, 16153292, 19716475, 28455340, 13717628. Note: The enzyme is able to catalyze the reverse reaction as well in vitro [PMID 10894752]; however, it seems unlikely that the diphosphate concentration in vivo is high enough to allow formation of ATP and nicotinate mononucleotide.  Partial purification and characterization of the enzyme in [PMID 4291828] used E. coli B.
5. ammonium + ATP + nicotinate adenine dinucleotide => H+ + AMP + diphosphate + NAD+ (EC 6.3.1.5; NAD-SYNTH-NH3-RXN)
   enzyme: NAD+ synthetase, NH3-dependent, encoded by nadE (b1740); cofactors: Mg2+; inhibited by ADP, adenosine, 3'-deoxyadenosine, psicofuranine, AMP, decoyinine; evidence: experimental, PMID 8195100, 10544053. Note: Purification and characterization of the enzyme in [PMID 4290215] used E. coli B.  Either Mg2+ or Mn2+ could satisfy the metal ion requirement. Mn2+ was more effective at low concentrations, but at high concentrations it inhibited the reaction; Mg2+ did not [PMID 4290215].
6. ATP + nicotinate adenine dinucleotide + L-glutamine + H2O => H+ + AMP + diphosphate + NAD+ + L-glutamate (EC 6.3.5.1; NAD-SYNTH-GLN-RXN)
   no enzyme is linked to this step in the database
   follows step 4

Genes (5): nadB, nadA, nadC, nadD, nadE
